OR2F2
Organism: Homo sapiens
Identifier: O95006
Protein name: Olfactory receptor 2F2

Regulation collected from pathway and interaction resources:
1. AR (Androgen receptor) regulates transcription of OR2F2 [HTRIdb; PMID 20610535]

Intercellular roles and location: cell surface, plasma membrane, receptor, transmembrane